# hrcA regulon

Organism: Streptococcus pyogenes str. Manfredo
Source: Abasy Atlas

Targets (3):
- groS (SpyM51722), co-chaperonin GroES
- dnaK (SpyM50347), molecular chaperone DnaK
- groL (SpyM51721), chaperonin GroEL

Regulator gene: SpyM50345
